1-deoxy-D-xylulose 5-phosphate biosynthesis in Aeromonas hydrophila subsp. hydrophila (strain ATCC 7966 / DSM 30187 / BCRC 13018 / CCUG 14551 / JCM 1027 / KCTC 2358 / NCIMB 9240 / NCTC 8049)

Class: Metabolic intermediate biosynthesis

Sub-pathway: 1-deoxy-D-xylulose 5-phosphate from D-glyceraldehyde 3-phosphate and pyruvate
Step 1 of 1: 1-deoxy-D-xylulose-5-phosphate synthase, gene dxs (AHA_3321), UniProt A0KNF9, EC 2.2.1.7
  D-glyceraldehyde 3-phosphate + pyruvate + H(+) = 1-deoxy-D-xylulose 5-phosphate + CO2 [RHEA:12605]
  Cofactors: Mg(2+), thiamine diphosphate
  Function: Catalyzes the acyloin condensation reaction between C atoms 2 and 3 of pyruvate and glyceraldehyde 3-phosphate to yield 1-deoxy-D-xylulose-5-phosphate (DXP).
  Evidence for the pathway: by sequence model
